Text mining of the figure suggests these Homo sapiens genes: ACE2, ACE, TMPRSS2
Text mining of the figure suggests these Mus musculus genes: Ace2, Ace, Ang2, Ang5, Ang6, Ang3, Ang4, Tmprss2

Caption: Immune response pathway of SARS-CoV-2 [].
Paper: Role of nanotechnology in facing SARS-CoV-2 pandemic: Solving crux of the matter with a hopeful arrow in the quiver. Vishnu Sankar Sivasankarapillai, et al. 2021 Apr 25 ;2:100096-100096. PMC8069635, F3
Pathway figure: Immune response pathway of SARS-CoV-2
